# Uremia
Organism: Homo sapiens
Source: DisGeNet, disease

Members (17):
1. BMP2, EPO, FLT1, ICAM1, KDR, MGP, NOS3, PTH, RUNX2, SGK1, SPARC, SPP1, TGFB1, TGFBR1, TNFRSF11B, VCAM1, VDR